LRP (Leucine-responsive regulatory protein, lrp, UniProt P0ACJ0)

Organism: Escherichia coli K-12

Function:
Mediates a global response to leucine. Exogenous leucine affects the expression of a number of different operons; lrp mediates this effect for at least some of these operons. For example it is regulator of the branched-chain amino acid transport genes.

Reactions it takes part in:
L-Leucine + LRP =>  Lrp (Lrp transcriptional dual regulator) 

Regulation:
LRP activates (+) upstream Lrp binding site
LRP activates (+) downstream Lrp binding site